Pathway figure: Heme biosynthetic pathway
Paper: Theranostic Uses of the Heme Pathway in Neuro-Oncology: Protoporphyrin IX (PpIX) and Its Journey from Photodynamic Therapy (PDT) through Photodynamic Diagnosis (PDD) to Sonodynamic Therapy (SDT). Stuart L. Marcus, et al. Cancers (Basel). 2024 Feb;16(4). PMC10886505, F1

Caption: The heme biosynthetic pathway [5]. The red arrows highlight the direct metabolic steps from 5-aminolevulinic acid (in blue box) to protoporphyrin IX (in red box)
